# hsa-miR-548x-5p

Organism: Homo sapiens
Source: miRTarBase
Content: experimentally tested microRNA to target interactions; genes are those of the organism named

Weak evidence from HITS-CLIP, PMID 19536157 (4):
CD209, CHERP, GRAMD2B, MUC21

Weak evidence from HITS-CLIP, PMID 21572407 (4):
NWD1, PPFIBP1, SLC30A7, WNK3

Weak evidence from HITS-CLIP, PMID 23313552 (12):
AMMECR1L CAMSAP1 CNEP1R1 CRAMP1 CYB561 DCAF7 FKBP15 GPR137C KIAA0513 SNX19 SOD2 UBXN7

Weak evidence from HITS-CLIP, PMID 23706177 (3):
MTHFD1, UBXN2A, DIP2A

Weak evidence from HITS-CLIP, PMID 23824327 (23):
AUTS8 AVPR1A C19orf44 CCDC127 COL12A1 DNAJC21 EMP2 ENAH HRK MLLT6 NHLRC2 ODF4 PEX26 PTPN14 RAB23 RAB30 SPOP TAOK3 TMTC1 VCF1 ZBTB33 ZNF429 ZZZ3

Weak evidence from HITS-CLIP, PMID 27418678 (3):
LAMP2, RPRD2, LRTM1

Weak evidence from PAR-CLIP, PMID 20371350 (19):
- CLVS2 (clavesin 2)
- ZDHHC18 (zDHHC palmitoyltransferase 18)
- ZNF680 (zinc finger protein 680)
- CBX3 (chromobox 3)
- RRAGD (Ras related GTP binding D)
- KCNJ2 (potassium inwardly rectifying channel subfamily J member 2)
- CEP43 (centrosomal protein 43)
- ZNF107 (zinc finger protein 107)
- DESI1 (desumoylating isopeptidase 1)
- CCDC80 (coiled-coil domain containing 80)
- ACVR2A (activin A receptor type 2A)
- NFYA (nuclear transcription factor Y subunit alpha)
- TMEM41A (transmembrane protein 41A)
- PRNP (prion protein (Kanno blood group))
- ZMYND11 (zinc finger MYND-type containing 11)
- SNRPD3 (small nuclear ribonucleoprotein D3 polypeptide)
- MAPK8 (mitogen-activated protein kinase 8)
- TMPPE (transmembrane protein with metallophosphoesterase domain)
- HCFC2 (host cell factor C2)

Weak evidence from PAR-CLIP, PMID 21572407 (64):
MLEC NKAPD1 EDEM1 ZNF772 ESYT1 BMP3 STOX2 GIGYF1 AGO3 MBNL1 WASL ARL8A ZNF678 GATA6 FBXO8 CALM1 MYZAP NDRG1 MFF LCLAT1 MARCKS SAMD8 USP13 TRIM33 ENPP4
HNRNPF POGZ INCENP ELMOD2 ZNF367 WBP4 ACBD5 MKX PAICS ITGA2 CFL2 ETS2 ZNF598 ZBTB18 ARHGAP12 WDR26 GDNF DBN1 MYBL1 CYP2U1 HBP1 TNFRSF11A RCAN2 CHIC1 MCC
TENT2 E2F8 MAVS CHEK2 SFTPA1 GNPTAB ZXDA RORA EVI5L SLC6A8 CEP55 PRKACB MBNL3 ARC

Weak evidence from PAR-CLIP, PMID 22012620 (15):
ADARB2, ADSS2, ANKRD50, CCNL2, CDK19, FAM241A, GRAMD4, LINC00598, LINC02873, MALT1, NUP58, RAB8B, RAVER2, TEAD1, ZNF93

Weak evidence from PAR-CLIP, PMID 22100165 (8):
- ADRB1 (adrenoceptor beta 1)
- CRYBG3 (crystallin beta-gamma domain containing 3)
- FOXP1 (forkhead box P1)
- OTUD7A (OTU deubiquitinase 7A)
- POLI (DNA polymerase iota)
- RCC2 (regulator of chromosome condensation 2)
- ZNF525 (zinc finger protein 525)
- ZNF701 (zinc finger protein 701)

Weak evidence from PAR-CLIP, PMID 22291592 (1):
- ARIH1 (ariadne RBR E3 ubiquitin protein ligase 1)

Weak evidence from PAR-CLIP, PMID 23446348 (37):
ZNF691 PPTC7 MOB1B LRRC55 ERCC4 ZNRF2 SMAD4 F8A3 RNF11 UBE2D3 MED12L MCM7 F8A2 SPART AGFG1 RAN SF3B3 LDLR CREBL2 LAPTM4B UBN2 ITM2C QKI NIPA1 MCRIP2
DEK PSMA2 ZNF154 FYRD1 MTHFD2 CEP350 LNPEP GRB10 ELOVL5 KPNA6 RNF111 IMPA1

Weak evidence from PAR-CLIP, PMID 23592263 (47):
PDRG1 ATP6V1B2 CNOT4 LFNG TMBIM6 ANKRD11 STX6 BRWD3 MIGA2 EOGT MMGT1 BTF3L4 GMFB DLG5 EIF4EBP2 WDR45B DDX39B ARL5B PATL1 SLC48A1 STX16 PPP2R5E FZD6 ZFYVE26 CGAS
SGK1 H3-3B MTMR6 BLCAP ANKEF1 SMG1 ELL2 CCND2 PITPNA EXT2 LRRC45 WNT7B CCNA2 SELENOT KIF13A NFIB SEC23A H3-5 ARPP19 YY1 DICER1 SOX4

Weak evidence from PAR-CLIP, PMID 23708386 (1):
- ROCK1 (Rho associated coiled-coil containing protein kinase 1)

Weak evidence from PAR-CLIP, PMID 24398324 (11):
- SVOP (SV2 related protein)
- SKIL (SKI like proto-oncogene)
- PLEKHF2 (pleckstrin homology and FYVE domain containing 2)
- PPP1R15B (protein phosphatase 1 regulatory subunit 15B)
- TUBB2A (tubulin beta 2A class IIa)
- ZNF622 (zinc finger protein 622)
- CCNL1 (cyclin L1)
- NBPF11 (NBPF member 11)
- PTBP2 (polypyrimidine tract binding protein 2)
- SEMA4C (semaphorin 4C)
- G3BP2 (G3BP stress granule assembly factor 2)

Weak evidence from PAR-CLIP, PMID 26701625 (7):
- SECISBP2L (SECIS binding protein 2 like)
- CNNM2 (cyclin and CBS domain divalent metal cation transport mediator 2)
- TMEM68 (transmembrane protein 68)
- EREG (epiregulin)
- ZBTB7B (zinc finger and BTB domain containing 7B)
- FXR1 (FMR1 autosomal homolog 1)
- CALM3 (calmodulin 3)

Weak evidence from PAR-CLIP, PMID 27292025 (4):
SP140L ATP6V0E1 SLC45A4 EVC
